# FAM162A
Organism: Homo sapiens
Identifier: Q96A26
Protein name: Protein FAM162A

Regulation collected from pathway and interaction resources:
- HIF1A (Hypoxia-inducible factor 1-alpha) induces transcription of FAM162A [DoRothEA-A, HTRIdb, JASPAR, PAZAR, Pavlidis2021, RegNetwork, SIGNOR, TRED, TRRUST, DoRothEA confidence A; PMID 15082785, 19828020]
- AR (Androgen receptor) regulates transcription of FAM162A [HTRIdb; PMID 20610535]
- FOXP3 (Forkhead box protein P3) regulates transcription of FAM162A [HTRIdb; PMID 20554955]
- hsa-miR-139 targets the mRNA of FAM162A [miRTarBase; PMID 24333693]
- Binding partners, no direction known: HSP90AB1 [Lit-BM-17, SPIKE; PMID 16698020]

Intercellular roles and location: intracellular, transmembrane